Curated chemical-gene interactions, Comparative Toxicogenomics Database
Organism: Oryctolagus cuniculus

Effects on cell and tissue processes:
- the compound results in decreased regulation of blood pressure, in Cardiovascular System (PMID 11990067)
- Indomethacin inhibits the reaction [the compound results in decreased regulation of blood pressure], in Cardiovascular System (PMID 11990067)
- the compound results in decreased regulation of heart rate, in Heart (PMID 11990067)
- the compound results in decreased vasoconstriction, in Blood Vessels (PMID 11990067)
- Indomethacin inhibits the reaction [the compound results in decreased vasoconstriction], in Blood Vessels (PMID 11990067)

Compound: Enalaprilat (MeSH D015773)
